Neutral lipid and phospholipid biosynthetic pathways
Direct interaction of Plin2 with lipids on the surface of lipid droplets: a live cell FRET analysis. Avery L. McIntosh, et al. Am J Physiol Cell Physiol. 2012 Oct 1;303(7):C728-C742. PMC3469596, Fig. 8

Schematic diagram of neutral lipid and phospholipid biosynthetic pathways. The effect of Plin2 overexpression on levels of key enzymes and lipids involved in TG, CE, and phospholipid synthesis is depicted. In brief, a primary de novo route towards neutral lipid and phospholipid biosynthesis is the Kennedy or glycerol phosphate pathway, which begins in the ER with G-3-P and fatty acyl-CoA catalyzed by GPAT to form LPA, a precursor for PA, which is then converted to DG by the enzyme PAP (reviewed in Refs. and ). DG is also produced via the MG pathway (dominant in hepatocytes and adipocytes) where MG is converted to DG by MGAT (). Alternatively, a minor de novo pathway for LPA biosynthesis (and ultimately TG and phospholipids) also exists in peroxisomes (not depicted here) that uses dihydroxyacetone phosphate to produce LPA (). Once DG is formed, it can be used for TG synthesis (by way of DGAT) or go forward to produce PC via the enzyme CCT (, ). In the Golgi, PC is then converted to SM by SMS (). In the ER, CE is produced by the action of ACAT-1 () and can be transported to lipid droplets via CETP () or removed from the cell by SR-B1 (). In lipid droplets, TG are hydrolyzed by the combined action of Plin1, ATGL, CGI-58, and HSL to produce DG and then MG (reviewed in Ref. ). HSL can also convert CE to Chol () but Chol is produced via the mevalonate pathway as well, regulated by HMGR (). Alternatively, Chol/CE can enter the cell via the unidirectional LDLR () or by a minor pathway regulated by SR-B1. Upward arrows designate increased expression compared with control cells. Downward arrows depict decreased expression. No arrow signifies that no significant changes were observed. See Glossary for definitions of abbreviations.

Candidate Homo sapiens genes, from OCR of the figure and alias matching: LDLR, PC, NHS, LPA, TG, CETP, PLIN1
